The amino acid catabolism pathway differs in breast-fed (BF) and formula-fed (FF) infants
Metabolic phenotype of breast-fed infants, and infants fed standard formula or bovine MFGM supplemented formula: a randomized controlled trial. Xuan He, et al. Sci Rep. 2019;9:339. PMC6344597, F6

Automatic matches of the figure's words to Homo sapiens gene names (unchecked): C3, C2, C5
